Causal activity model. Organism: Danio rerio.

1. activity of abcc4 [PMID 33669601]
   is causally upstream of or within detoxification of inorganic compound [PMID 33669601]

2. ABC-type transporter activity, enabled by abcc4 [PMID 33669601]

Gene products: abcc4

Model: enabled by abcc4 Drer